One subsystem of iECD_1391, a genome-scale metabolic model of Escherichia coli BL21(DE3): 329 reactions and 243 genes (part 1 of 3).

- 2,3-diaminopropionate [periplasm] + H+ [periplasm] → 2,3-diaminopropionate [cytosol] + H+ [cytosol]. 2,3-diaminopropionate transport in via proton symport, no gene assigned. MetaNetX MNXR94727.
- 2-dodecanoyl-sn-glycerol 3-phosphate [periplasm] → 2-dodecanoyl-sn-glycerol 3-phosphate [cytosol]. 2-Acyl-sn-glycero-3-phosphatidate (n-C12:0) transporter via facilitated diffusion (periplasm), encoded by ygeD [ECD_02683]. MetaNetX MNXR94743.
- 2-tetradecanoyl-sn-glycerol 3-phosphate [periplasm] → 2-tetradecanoyl-sn-glycerol 3-phosphate [cytosol]. 2-Acyl-sn-glycero-3-phosphatidate (n-C14:0) transporter via facilitated diffusion (periplasm), encoded by ygeD [ECD_02683]. MetaNetX MNXR94744.
- 2-tetradec-7-enoyl-sn-glycerol 3-phosphate [periplasm] → 2-tetradec-7-enoyl-sn-glycerol 3-phosphate [cytosol]. 2-Acyl-sn-glycero-3-phosphatidate (n-C14:1) transporter via facilitated diffusion (periplasm), encoded by ygeD [ECD_02683]. MetaNetX MNXR94745.
- 2-hexadecanoyl-sn-glycerol 3-phosphate [periplasm] → 2-hexadecanoyl-sn-glycerol 3-phosphate [cytosol]. 2-Acyl-sn-glycero-3-phosphatidate (n-C16:0) transporter via facilitated diffusion (periplasm), encoded by ygeD [ECD_02683]. MetaNetX MNXR94746.
- 2-hexadec-9-enoyl-sn-glycerol 3-phosphate [periplasm] → 2-hexadec-9-enoyl-sn-glycerol 3-phosphate [cytosol]. 2-Acyl-sn-glycero-3-phosphatidate (n-C16:1) transporter via facilitated diffusion (periplasm), encoded by ygeD [ECD_02683]. MetaNetX MNXR94747.
- 2-octadecanoyl-sn-glycerol 3-phosphate [periplasm] → 2-octadecanoyl-sn-glycerol 3-phosphate [cytosol]. 2-Acyl-sn-glycero-3-phosphatidate (n-C18:0) transporter via facilitated diffusion (periplasm), encoded by ygeD [ECD_02683]. MetaNetX MNXR94748.
- 2-octadec-11-enoyl-sn-glycerol 3-phosphate [periplasm] → 2-octadec-11-enoyl-sn-glycerol 3-phosphate [cytosol]. 2-Acyl-sn-glycero-3-phosphatidate (n-C18:1) transporter via facilitated diffusion (periplasm), encoded by ygeD [ECD_02683]. MetaNetX MNXR94749.
- 2-Acyl-sn-glycero-3-phosphoethanolamine (n-C12:0) [periplasm] → 2-Acyl-sn-glycero-3-phosphoethanolamine (n-C12:0) [cytosol]. 2-Acyl-sn-glycero-3-phosphoethanolamine (n-C12:0) transporter via facilitated diffusion (periplasm), encoded by ygeD [ECD_02683]. MetaNetX MNXR94750.
- 2-Acyl-sn-glycero-3-phosphoethanolamine (n-C14:0) [periplasm] → 2-Acyl-sn-glycero-3-phosphoethanolamine (n-C14:0) [cytosol]. 2-Acyl-sn-glycero-3-phosphoethanolamine (n-C14:0) transporter via facilitated diffusion (periplasm), encoded by ygeD [ECD_02683]. MetaNetX MNXR94751.
- 2-Acyl-sn-glycero-3-phosphoethanolamine (n-C14:1) [periplasm] → 2-Acyl-sn-glycero-3-phosphoethanolamine (n-C14:1) [cytosol]. 2-Acyl-sn-glycero-3-phosphoethanolamine (n-C14:1) transporter via facilitated diffusion (periplasm), encoded by ygeD [ECD_02683]. MetaNetX MNXR94752.
- 2-Acyl-sn-glycero-3-phosphoethanolamine (n-C16:0) [periplasm] → 2-Acyl-sn-glycero-3-phosphoethanolamine (n-C16:0) [cytosol]. 2-Acyl-sn-glycero-3-phosphoethanolamine (n-C16:0) transporter via facilitated diffusion (periplasm), encoded by ygeD [ECD_02683]. MetaNetX MNXR94753.
- 2-Acyl-sn-glycero-3-phosphoethanolamine (n-C16:1) [periplasm] → 2-Acyl-sn-glycero-3-phosphoethanolamine (n-C16:1) [cytosol]. 2-Acyl-sn-glycero-3-phosphoethanolamine (n-C16:1) transporter via facilitated diffusion (periplasm), encoded by ygeD [ECD_02683]. MetaNetX MNXR94754.
- 2-Acyl-sn-glycero-3-phosphoethanolamine (n-C18:0) [periplasm] → 2-Acyl-sn-glycero-3-phosphoethanolamine (n-C18:0) [cytosol]. 2-Acyl-sn-glycero-3-phosphoethanolamine (n-C18:0) transporter via facilitated diffusion (periplasm), encoded by ygeD [ECD_02683]. MetaNetX MNXR94755.
- 2-Acyl-sn-glycero-3-phosphoethanolamine (n-C18:1) [periplasm] → 2-Acyl-sn-glycero-3-phosphoethanolamine (n-C18:1) [cytosol]. 2-Acyl-sn-glycero-3-phosphoethanolamine (n-C18:1) transporter via facilitated diffusion (periplasm), encoded by ygeD [ECD_02683]. MetaNetX MNXR94756.
- 2-Acyl-sn-glycero-3-phosphoglycerol (n-C12:0) [periplasm] → 2-Acyl-sn-glycero-3-phosphoglycerol (n-C12:0) [cytosol]. 2-Acyl-sn-glycero-3-phosphoglycerol (n-C12:0) transporter via facilitated diffusion (periplasm), encoded by ygeD [ECD_02683]. MetaNetX MNXR94764.
- 2-Acyl-sn-glycero-3-phosphoglycerol (n-C14:0) [periplasm] → 2-Acyl-sn-glycero-3-phosphoglycerol (n-C14:0) [cytosol]. 2-Acyl-sn-glycero-3-phosphoglycerol (n-C14:0) transporter via facilitated diffusion (periplasm), encoded by ygeD [ECD_02683]. MetaNetX MNXR94765.
- 2-Acyl-sn-glycero-3-phosphoglycerol (n-C14:1) [periplasm] → 2-Acyl-sn-glycero-3-phosphoglycerol (n-C14:1) [cytosol]. 2-Acyl-sn-glycero-3-phosphoglycerol (n-C14:1) transporter via facilitated diffusion (periplasm), encoded by ygeD [ECD_02683]. MetaNetX MNXR94766.
- 2-Acyl-sn-glycero-3-phosphoglycerol (n-C16:0) [periplasm] → 2-Acyl-sn-glycero-3-phosphoglycerol (n-C16:0) [cytosol]. 2-Acyl-sn-glycero-3-phosphoglycerol (n-C16:0) transporter via facilitated diffusion (periplasm), encoded by ygeD [ECD_02683]. MetaNetX MNXR94767.
- 2-Acyl-sn-glycero-3-phosphoglycerol (n-C16:1) [periplasm] → 2-Acyl-sn-glycero-3-phosphoglycerol (n-C16:1) [cytosol]. 2-Acyl-sn-glycero-3-phosphoglycerol (n-C16:1) transporter via facilitated diffusion (periplasm), encoded by ygeD [ECD_02683]. MetaNetX MNXR94768.
- 2-Acyl-sn-glycero-3-phosphoglycerol (n-C18:0) [periplasm] → 2-Acyl-sn-glycero-3-phosphoglycerol (n-C18:0) [cytosol]. 2-Acyl-sn-glycero-3-phosphoglycerol (n-C18:0) transporter via facilitated diffusion (periplasm), encoded by ygeD [ECD_02683]. MetaNetX MNXR94769.
- 2-Acyl-sn-glycero-3-phosphoglycerol (n-C18:1) [periplasm] → 2-Acyl-sn-glycero-3-phosphoglycerol (n-C18:1) [cytosol]. 2-Acyl-sn-glycero-3-phosphoglycerol (n-C18:1) transporter via facilitated diffusion (periplasm), encoded by ygeD [ECD_02683]. MetaNetX MNXR94770.
- 1,2-Diacyl-sn-glycerol (didodecanoyl, n-C12:0) [periplasm] → 1,2-Diacyl-sn-glycerol (didodecanoyl, n-C12:0) [cytosol]. 1,2 diacylglycerol transport via flipping (periplasm to cytoplasm, n-C12:0), no gene assigned. MetaNetX MNXR94675.
- 1,2-Diacyl-sn-glycerol (ditetradecanoyl, n-C14:0) [periplasm] → 1,2-Diacyl-sn-glycerol (ditetradecanoyl, n-C14:0) [cytosol]. 1,2 diacylglycerol transport via flipping (periplasm to cytoplasm, n-C14:0), no gene assigned. MetaNetX MNXR94676.
- 1,2-Diacyl-sn-glycerol (ditetradec-7-enoyl, n-C14:1) [periplasm] → 1,2-Diacyl-sn-glycerol (ditetradec-7-enoyl, n-C14:1) [cytosol]. 1,2 diacylglycerol transport via flipping (periplasm to cytoplasm, n-C14:1), no gene assigned. MetaNetX MNXR94677.
- 1,2-Diacyl-sn-glycerol (dihexadecanoyl, n-C16:0) [periplasm] → 1,2-Diacyl-sn-glycerol (dihexadecanoyl, n-C16:0) [cytosol]. 1,2 diacylglycerol transport via flipping (periplasm to cytoplasm, n-C16:0), no gene assigned. MetaNetX MNXR94678.
- 1,2-Diacyl-sn-glycerol (dihexadec-9-enoyl, n-C16:1) [periplasm] → 1,2-Diacyl-sn-glycerol (dihexadec-9-enoyl, n-C16:1) [cytosol]. 1,2 diacylglycerol transport via flipping (periplasm to cytoplasm, n-C16:1), no gene assigned. MetaNetX MNXR94679.
- 1,2-Diacyl-sn-glycerol (dioctadecanoyl, n-C18:0) [periplasm] → 1,2-Diacyl-sn-glycerol (dioctadecanoyl, n-C18:0) [cytosol]. 1,2 diacylglycerol transport via flipping (periplasm to cytoplasm, n-C18:0), no gene assigned. MetaNetX MNXR94680.
- 1,2-Diacyl-sn-glycerol (dioctadec-11-enoyl, n-C18:1) [periplasm] → 1,2-Diacyl-sn-glycerol (dioctadec-11-enoyl, n-C18:1) [cytosol]. 1,2 diacylglycerol transport via flipping (periplasm to cytoplasm, n-C18:1), no gene assigned. MetaNetX MNXR94681.
- (R)-Propane-1,2-diol [periplasm] ⇌ (R)-Propane-1,2-diol [cytosol]. (R)-Propane-1,2-diol facilitated transport (periplasm), no gene assigned. MetaNetX MNXR94683.
- (S)-Propane-1,2-diol [periplasm] ⇌ (S)-Propane-1,2-diol [cytosol]. (S)-Propane-1,2-diol facilitated transport (periplasm), no gene assigned. MetaNetX MNXR94684.
- 1,4-alpha-D-glucan [periplasm] + ATP [cytosol] + H2O [cytosol] → 1,4-alpha-D-glucan [cytosol] + ADP [cytosol] + H+ [cytosol] + Phosphate [cytosol]. 1,4-alpha-D-glucan transport via ABC system (periplasm), encoded by malE [ECD_03906] and malF [ECD_03905] and malG [ECD_03904] and malK [ECD_03907]. MetaNetX MNXR94693.
- 3-Hydroxypropanoate [cytosol] + H+ [cytosol] → 3-Hydroxypropanoate [periplasm] + H+ [periplasm]. 3-hydroxypropionate transport via proton symport (periplasm), no gene assigned. MetaNetX MNXR94905.
- Acetoacetate [periplasm] + H+ [periplasm] ⇌ Acetoacetate [cytosol] + H+ [cytosol]. Acetoacetate transport via proton symport  (periplasm), encoded by atoE [ECD_02150]. MetaNetX MNXR95207.
- Acetaldehyde [periplasm] ⇌ Acetaldehyde [cytosol]. Acetaldehyde reversible transport (periplasm), spontaneous (no gene). MetaNetX MNXR95212.
- N-Acetyl-D-glucosamine [periplasm] + Phosphoenolpyruvate [cytosol] → N-Acetyl-D-glucosamine 6-phosphate [cytosol] + Pyruvate [cytosol]. N-Acetyl-D-glucosamine transport via PEP:Pyr PTS  (periplasm), encoded by (crr [ECD_02317] and ptsG [ECD_01097] and ptsH [ECD_02315] and ptsI [ECD_02316]) or (nagE [ECD_00636] and ptsH [ECD_02315] and ptsI [ECD_02316]). MetaNetX MNXR95253.
- H+ [periplasm] + Pyruvate [periplasm] ⇌ H+ [cytosol] + Pyruvate [cytosol]. Pyruvate reversible transport via proton symport (periplasm), no gene assigned. MetaNetX MNXR103385.
- 5-Dehydro-D-gluconate [periplasm] + H+ [periplasm] ⇌ 5-Dehydro-D-gluconate [cytosol] + H+ [cytosol]. 5-Dehydro-D-gluconate transport via proton symport, reversible (periplasm), encoded by idnT [ECD_04131]. Rhea 28820, 28822; MetaNetX MNXR95066.
- 5-Methylthio-D-ribose [cytosol] + H+ [cytosol] → 5-Methylthio-D-ribose [periplasm] + H+ [periplasm]. 5-Methylthio-D-ribose transport via proton symport (periplasm), no gene assigned. MetaNetX MNXR95090.
- N-Acetyl-D-mannosamine [periplasm] + Phosphoenolpyruvate [cytosol] → N-Acetyl-D-mannosamine 6-phosphate [cytosol] + Pyruvate [cytosol]. N-acetyl-D-mannosamine transport via PTS  (periplasm), encoded by manX [ECD_01787] and manY [ECD_01788] and manZ [ECD_01789] and ptsH [ECD_02315] and ptsI [ECD_02316]. MetaNetX MNXR95275.
- N-Acetylmuramate [periplasm] + Phosphoenolpyruvate [cytosol] → N-acetylmuramate 6-phosphate [cytosol] + Pyruvate [cytosol]. N-acetylmuramate transport via PEP:Pyr PTS (periplasm), encoded by crr [ECD_02317] and yfeV [ECD_02329] and ptsH [ECD_02315] and ptsI [ECD_02316]. MetaNetX MNXR95278.
- N-Acetylneuraminate [periplasm] + H+ [periplasm] → N-Acetylneuraminate [cytosol] + H+ [cytosol]. N-acetylneuraminate proton symport (periplasm), encoded by nanT [ECD_03084]. Rhea 28990, 28989; MetaNetX MNXR95291.
- O-Acetyl-L-serine [cytosol] → O-Acetyl-L-serine [periplasm]. O-Acetyl-L-serine export via facilitated transport, encoded by yfiK [ECD_02472] or eamA [ECD_01492]. Rhea 29659, 29660; MetaNetX MNXR95416.
- Acetate [periplasm] + H+ [periplasm] ⇌ Acetate [cytosol] + H+ [cytosol]. Acetate reversible transport via proton symport (periplasm), no gene assigned. MetaNetX MNXR95429.
- Acetate [periplasm] + Sodium [periplasm] → Acetate [cytosol] + Sodium [cytosol]. Na+/Acetate symport (periplasm), encoded by actP [ECD_03939]. MetaNetX MNXR95430.
- 2-Oxoglutarate [periplasm] + H+ [periplasm] ⇌ 2-Oxoglutarate [cytosol] + H+ [cytosol]. 2-oxoglutarate reversible transport via symport (periplasm), encoded by kgtP [ECD_02481]. Rhea 29011, 29013; MetaNetX MNXR95661.
- Adenine [periplasm] + H+ [periplasm] ⇌ Adenine [cytosol] + H+ [cytosol]. Adenine transport via proton symport (reversible) (periplasm), encoded by yicE [ECD_03512] or yicO [ECD_03548]. Rhea 28722, 28720; MetaNetX MNXR95446.
- D-Alanyl-D-alanine [periplasm] + ATP [cytosol] + H2O [cytosol] → ADP [cytosol] + D-Alanyl-D-alanine [cytosol] + H+ [cytosol] + Phosphate [cytosol]. D-alanyl-D-alanine (DalaDala) transport via ABC system (periplasm), encoded by (yddS [ECD_01445] and yddR [ECD_01444] and yddQ [ECD_01443] and yddP [ECD_01442] and yddO [ECD_01441]) or (dppA [ECD_03395] and dppB [ECD_03394] and dppC [ECD_03393] and dppD [ECD_03392] and dppF [ECD_03391]). MetaNetX MNXR95677.
- Adenosine [periplasm] + H+ [periplasm] → Adenosine [cytosol] + H+ [cytosol]. Adenosine transport in via proton symport (periplasm), encoded by nupG [ECD_02794] or nupC [ECD_02302]. Rhea 29988, 29990; MetaNetX MNXR95461.
- L-Alanine [periplasm] + ATP [cytosol] + H2O [cytosol] → ADP [cytosol] + L-Alanine [cytosol] + H+ [cytosol] + Phosphate [cytosol]. L-alanine transport via ABC system (periplasm), encoded by livF [ECD_03303] and livG [ECD_03304] and livH [ECD_03306] and livJ [ECD_03309] and livM [ECD_03305]. MetaNetX MNXR95703.
- L-Alanine [periplasm] + H+ [periplasm] ⇌ L-Alanine [cytosol] + H+ [cytosol]. L-alanine transport in via proton symport (periplasm), no gene assigned. Rhea 29446, 29444; MetaNetX MNXR95704.
- L-Alanine [periplasm] + H+ [periplasm] → L-Alanine [cytosol] + H+ [cytosol]. L-alanine transport in via proton symport (periplasm), encoded by cycA [ECD_04080]. Rhea 29446, 29444; MetaNetX MNXR95704.
- L-Alanine [periplasm] + Sodium [periplasm] → L-Alanine [cytosol] + Sodium [cytosol]. L-alanine transport in via sodium symport (periplasm), encoded by yaaJ [ECD_00007]. Rhea 29286, 29283; MetaNetX MNXR95692.
- Adenosylcobalamin [periplasm] + ATP [cytosol] + H2O [cytosol] → Adenosylcobalamin [cytosol] + ADP [cytosol] + H+ [cytosol] + Phosphate [cytosol]. Adenosylcobalamin transport via ABC system (periplasm), encoded by btuC [ECD_01680] and btuD [ECD_01678] and yadT [ECD_00157]. MetaNetX MNXR95471.
- D-Allose [periplasm] + ATP [cytosol] + H2O [cytosol] → ADP [cytosol] + D-Allose [cytosol] + H+ [cytosol] + Phosphate [cytosol]. D-allose transport via ABC system (periplasm), encoded by alsA [ECD_03959] and alsB [ECD_03960] and alsC [ECD_03958]. MetaNetX MNXR95775.
- Allantoin [periplasm] + H+ [periplasm] ⇌ Allantoin [cytosol] + H+ [cytosol]. Allantoin transport in via proton symport (periplasm), encoded by allP [ECD_00461]. MetaNetX MNXR95770.
- Arbutin [periplasm] + Phosphoenolpyruvate [cytosol] → Arbutin 6-phosphate [cytosol] + Pyruvate [cytosol]. Arbutin transport via PEP:Pyr PTS (periplasm), encoded by (bglF [ECD_03606] and ptsH [ECD_02315] and ptsI [ECD_02316]) or (ascF [ECD_02565] and ptsH [ECD_02315] and ptsI [ECD_02316]). Rhea 34944, 34945; MetaNetX MNXR95932.
- L-Ascorbate [periplasm] + Phosphoenolpyruvate [cytosol] → L-ascorbate-6-phosphate [cytosol] + Pyruvate [cytosol]. L-ascorbate transport via PEP:Pyr PTS (periplasm), encoded by ptsH [ECD_02315] and ptsI [ECD_02316] and ptxA [ECD_04062] and sgaB [ECD_04061] and ulaA [ECD_04060]. MetaNetX MNXR138069.
- L-Asparagine [periplasm] + ATP [cytosol] + H2O [cytosol] → ADP [cytosol] + L-Asparagine [cytosol] + H+ [cytosol] + Phosphate [cytosol]. L-asparagine transport via ABC system (periplasm), no gene assigned. MetaNetX MNXR96065.
- L-Asparagine [periplasm] + H+ [periplasm] ⇌ L-Asparagine [cytosol] + H+ [cytosol]. L-asparagine reversible transport via proton symport (periplasm), encoded by ansP [ECD_01410]. MetaNetX MNXR96066.
- Arsenite [cytosol] + ATP [cytosol] + H2O [cytosol] → ADP [cytosol] + Arsenite [periplasm] + H+ [cytosol] + Phosphate [cytosol]. Arsenite efflux via ATP hydrolysis (periplasm) (EC 3.6.3.16), encoded by arsB [ECD_03351]. Rhea 11351, 11348; MetaNetX MNXR96072.
- L-Aspartate [periplasm] + ATP [cytosol] + H2O [cytosol] → ADP [cytosol] + L-Aspartate [cytosol] + H+ [cytosol] + Phosphate [cytosol]. L-aspartate transport via ABC system (periplasm) (EC 3.6.3.21), encoded by gltI [ECD_00623] and gltJ [ECD_00622] and gltK [ECD_00621] and gltL. Rhea 29039, 29040; MetaNetX MNXR96103.
- L-Aspartate [periplasm] + H+ [periplasm] ⇌ L-Aspartate [cytosol] + H+ [cytosol]. L-aspartate transport in via proton symport (periplasm), no gene assigned. MetaNetX MNXR96106.
- Aerobactin [periplasm] + ATP [cytosol] + H2O [cytosol] → ADP [cytosol] + Aerobactin [cytosol] + H+ [cytosol] + Phosphate [cytosol]. Aerobactin transport via ABC system (periplasm), encoded by fhuB [ECD_00152] and fhuC [ECD_00150] and fhuD [ECD_00151]. MetaNetX MNXR95927.
- L-Aspartate [periplasm] + 2 H+ [periplasm] → L-Aspartate [cytosol] + 2 H+ [cytosol]. Aspartate transport via proton symport (2 H) (periplasm), encoded by dctA [ECD_03376]. Rhea 29288, 29289; MetaNetX MNXR96104.
- L-Aspartate [periplasm] + 3 H+ [periplasm] → L-Aspartate [cytosol] + 3 H+ [cytosol]. L-asparate transport via proton symport (3 H) (periplasm), encoded by dcuA [ECD_04008] or dcuB [ECD_03994]. MetaNetX MNXR96105.
- L-Aspartate [periplasm] + H+ [periplasm] → L-Aspartate [cytosol] + H+ [cytosol]. L-aspartate transport in via proton symport (periplasm), encoded by gltP [ECD_03949]. MetaNetX MNXR96106.
- Beta-Alanine [periplasm] + H+ [periplasm] → Beta-Alanine [cytosol] + H+ [cytosol]. Beta-alanine transport in via proton symport (periplasm), encoded by cycA [ECD_04080]. Rhea 29460, 29459; MetaNetX MNXR96212.
- ATP [cytosol] + Cys Gly [periplasm] + H2O [cytosol] → ADP [cytosol] + Cys Gly [cytosol] + H+ [cytosol] + Phosphate [cytosol]. L-Cysteinylglycine (Cys-Gly) transport via ABC system (periplasm), encoded by dppA [ECD_03395] and dppB [ECD_03394] and dppC [ECD_03393] and dppD [ECD_03392] and dppF [ECD_03391]. MetaNetX MNXR96656.
- ATP [cytosol] + Choline [periplasm] + H2O [cytosol] → ADP [cytosol] + Choline [cytosol] + H+ [cytosol] + Phosphate [cytosol]. Choline transport via ABC system (periplasm), encoded by yehW [ECD_02058] and yehX [ECD_02059] and yehY [ECD_02060] and yehZ [ECD_02061]. Rhea 38715, 38718; MetaNetX MNXR96691.
- Choline [periplasm] + H+ [periplasm] → Choline [cytosol] + H+ [cytosol]. Choline transport via proton symport (periplasm), encoded by betT [ECD_00270] or yeaV [ECD_01771]. Rhea 28843, 28845; MetaNetX MNXR96692.
- Biotin [periplasm] + H+ [periplasm] → Biotin [cytosol] + H+ [cytosol]. Biotin transport via proton symport (periplasm), no gene assigned. MetaNetX MNXR96334.
- N,N'-diacetylchitobiose [periplasm] + Phosphoenolpyruvate [cytosol] → Diacetylchitobiose-6-phosphate [cytosol] + Pyruvate [cytosol]. Chitobiose transport via PEP:Pyr PTS (periplasm), encoded by ptsI [ECD_02316]. MetaNetX MNXR138170.
- ATP [cytosol] + Butanesulfonate [periplasm] + H2O [cytosol] → ADP [cytosol] + Butanesulfonate [cytosol] + H+ [cytosol] + Phosphate [cytosol]. Butanesulfonate transport via ABC system (periplasm), encoded by (ssuA [ECD_00940] and ssuB [ECD_00937] and ssuC [ECD_00938]) or (tauA [ECD_00315] and tauB [ECD_00316] and tauC [ECD_00317]). MetaNetX MNXR96350.
- Butyrate (n-C4:0) [periplasm] + H+ [periplasm] ⇌ Butyrate (n-C4:0) [cytosol] + H+ [cytosol]. Butyrate transport via proton symport, reversible (periplasm), encoded by atoE [ECD_02150]. MetaNetX MNXR96353.
- ATP [cytosol] + Cobinamide [periplasm] + H2O [cytosol] → ADP [cytosol] + Cobinamide [cytosol] + H+ [cytosol] + Phosphate [cytosol]. Cobinamide transport via ABC system (uptake, periplasm) (EC 3.6.3.33), encoded by btuC [ECD_01680] and btuD [ECD_01678] and yadT [ECD_00157]. MetaNetX MNXR96467.
- ATP [cytosol] + Cob(I)alamin [periplasm] + H2O [cytosol] → ADP [cytosol] + Cob(I)alamin [cytosol] + H+ [cytosol] + Phosphate [cytosol]. Cob(1)alamin transport via ABC system (periplasm) (EC 3.6.3.33), encoded by btuC [ECD_01680] and btuD [ECD_01678] and yadT [ECD_00157]. MetaNetX MNXR96471.
- CO2 [periplasm] ⇌ CO2 [cytosol]. CO2 transporter via diffusion (periplasm), spontaneous (no gene). MetaNetX MNXR96810.
- ATP [cytosol] + Coprogen [periplasm] + H2O [cytosol] → ADP [cytosol] + Coprogen [cytosol] + H+ [cytosol] + Phosphate [cytosol]. Coprogen transport via ABC system (periplasm), encoded by fhuB [ECD_00152] and fhuC [ECD_00150] and fhuD [ECD_00151]. MetaNetX MNXR96873.
- Cytidine [periplasm] + H+ [periplasm] → Cytidine [cytosol] + H+ [cytosol]. Cytidine transport in via proton symport (periplasm), encoded by nupC [ECD_02302] or nupG [ECD_02794]. Rhea 29986, 29984; MetaNetX MNXR97044.
- H+ [periplasm] + D-Lactate [periplasm] ⇌ H+ [cytosol] + D-Lactate [cytosol]. D-lactate transport via proton symport (periplasm), encoded by lldP [ECD_03461] or yghK [ECD_02843]. MetaNetX MNXR97838.
- ATP [cytosol] + L-Carnitine [periplasm] + H2O [cytosol] → ADP [cytosol] + L-Carnitine [cytosol] + H+ [cytosol] + Phosphate [cytosol]. L-carnitine transport via ABC system (periplasm), encoded by proV [ECD_02533] and proW [ECD_02534] and proX [ECD_02535]. Rhea 38719, 38722; MetaNetX MNXR96905.
- L-Carnitine [periplasm] + H+ [periplasm] ⇌ L-Carnitine [cytosol] + H+ [cytosol]. L-carnitine outward transport (H+ antiport), encoded by proP [ECD_03982]. MetaNetX MNXR96907.
- L-Carnitine [periplasm] + Gamma-butyrobetaine [cytosol] → L-Carnitine [cytosol] + Gamma-butyrobetaine [periplasm]. Carnitine/butyrobetaine antiporter (periplasm), encoded by caiT [ECD_00044]. Rhea 29427, 29430; MetaNetX MNXR96908.
- Deoxyadenosine [periplasm] + H+ [periplasm] → Deoxyadenosine [cytosol] + H+ [cytosol]. Deoxyadenosine transport in via proton symport (periplasm), encoded by nupG [ECD_02794] or nupC [ECD_02302]. Rhea 29982, 29979; MetaNetX MNXR97080.
- Cytosine [periplasm] + H+ [periplasm] → Cytosine [cytosol] + H+ [cytosol]. Cytosine transport in via proton symport (periplasm), encoded by codB [ECD_00290]. Rhea 29937, 29935; MetaNetX MNXR96929.
- ATP [cytosol] + Crotonobetaine [periplasm] + H2O [cytosol] → ADP [cytosol] + Crotonobetaine [cytosol] + H+ [cytosol] + Phosphate [cytosol]. Crotonobetaine transport via ABC system (periplasm), encoded by proV [ECD_02533] and proW [ECD_02534] and proX [ECD_02535]. MetaNetX MNXR96938.
- Crotonobetaine [periplasm] + H+ [periplasm] ⇌ Crotonobetaine [cytosol] + H+ [cytosol]. Cronobetaine outward transport (H+ antiport), encoded by proP [ECD_03982]. MetaNetX MNXR96939.
- D-Alanine [periplasm] + H+ [periplasm] → D-Alanine [cytosol] + H+ [cytosol]. D-alanine transport in via proton symport (periplasm), encoded by cycA [ECD_04080]. Rhea 28903, 28904; MetaNetX MNXR97135.
- Meso-2,6-Diaminoheptanedioate [periplasm] + ATP [cytosol] + H2O [cytosol] → Meso-2,6-Diaminoheptanedioate [cytosol] + ADP [cytosol] + H+ [cytosol] + Phosphate [cytosol]. M-diaminopimelic acid ABC transport (periplasm), no gene assigned. MetaNetX MNXR97146.
- Cyanate [periplasm] + H+ [periplasm] → Cyanate [cytosol] + H+ [cytosol]. Cyanate transport via proton symport (periplasm), encoded by cynX [ECD_00295]. Rhea 29233, 29232; MetaNetX MNXR96962.
- ATP [cytosol] + D-Cysteine [periplasm] + H2O [cytosol] → ADP [cytosol] + D-Cysteine [cytosol] + H+ [cytosol] + Phosphate [cytosol]. D-cysteine uptake via ABC system (periplasm), no gene assigned. MetaNetX MNXR96996.
- Deoxycytidine [periplasm] + H+ [periplasm] → Deoxycytidine [cytosol] + H+ [cytosol]. Deoxycytidine transport in via proton symport (periplasm), encoded by nupC [ECD_02302] or nupG [ECD_02794]. Rhea 29975, 29976; MetaNetX MNXR97209.
- 2-Dehydro-3-deoxy-D-gluconate [periplasm] + H+ [periplasm] ⇌ 2-Dehydro-3-deoxy-D-gluconate [cytosol] + H+ [cytosol]. 2-dehydro-3-deoxy-D-gluconate transport via proton symport, reversible (periplasm), encoded by kdgT [ECD_03795]. Rhea 29945, 29943; MetaNetX MNXR138207.
- Dihydroxyacetone [periplasm] ⇌ Dihydroxyacetone [cytosol]. Dihydroxyacetone transport via facilitated diffusion (periplasm), no gene assigned. MetaNetX MNXR97367.
- Deoxyguanosine [periplasm] + H+ [periplasm] → Deoxyguanosine [cytosol] + H+ [cytosol]. Deoxyguanosine transport in via proton symport (periplasm), encoded by nupG [ECD_02794]. MetaNetX MNXR97325.
- H+ [periplasm] + D-Serine [periplasm] → H+ [cytosol] + D-Serine [cytosol]. D-serine transport in via proton symport (periplasm), encoded by cycA [ECD_04080]. MetaNetX MNXR97798.
- Ethanolamine [periplasm] + H+ [periplasm] → Ethanolamine [cytosol] + H+ [cytosol]. Ethanolamine transport in via proton symport, no gene assigned. MetaNetX MNXR97975.
- ATP [cytosol] + Ethanesulfonate [periplasm] + H2O [cytosol] → ADP [cytosol] + Ethanesulfonate [cytosol] + H+ [cytosol] + Phosphate [cytosol]. Ethanesulfonate transport via ABC system (periplasm), encoded by ssuA [ECD_00940] and ssuB [ECD_00937] and ssuC [ECD_00938]. MetaNetX MNXR97977.
- Ethanol [periplasm] ⇌ Ethanol [cytosol]. Ethanol reversible transport via diffusion (periplasm), spontaneous (no gene). Rhea 35269, 35267; MetaNetX MNXR97980.
- D-Fructose 6-phosphate [periplasm] + 2 Phosphate [cytosol] → D-Fructose 6-phosphate [cytosol] + 2 Phosphate [periplasm]. Fructose-6-phosphate transport via phosphate antiport (periplasm), encoded by uhpT [ECD_03550]. MetaNetX MNXR99079.
- Deoxyinosine [periplasm] + H+ [periplasm] → Deoxyinosine [cytosol] + H+ [cytosol]. Deoxyinosine transport in via proton symport (periplasm), encoded by nupG [ECD_02794]. Rhea 29971, 29972; MetaNetX MNXR97465.
- Dimethyl sulfoxide [periplasm] ⇌ Dimethyl sulfoxide [cytosol]. Dimethyl sulfoxide transport via diffusion (periplasm), spontaneous (no gene). Rhea 29700, 29701; MetaNetX MNXR97533.
- Deoxyuridine [periplasm] + H+ [periplasm] → Deoxyuridine [cytosol] + H+ [cytosol]. Deoxyuridine transport in via proton symport (periplasm), encoded by nupG [ECD_02794] or nupC [ECD_02302]. Rhea 29970, 29969; MetaNetX MNXR97820.
- Formaldehyde [periplasm] ⇌ Formaldehyde [cytosol]. Formaldehyde transport via diffusion (periplasm), spontaneous (no gene). MetaNetX MNXR99238.
- Fructoselysine [periplasm] + H+ [periplasm] → Fructoselysine [cytosol] + H+ [cytosol]. Fructoselysine transport via proton symport (periplasm), encoded by yhfM [ECD_03221]. MetaNetX MNXR99656.
- D-Fructuronate [periplasm] + H+ [periplasm] ⇌ D-Fructuronate [cytosol] + H+ [cytosol]. D-fructuronate transport via proton symport, reversible (periplasm), encoded by gntP [ECD_04190]. Rhea 28871, 28873; MetaNetX MNXR99658.
- D-Fructose [periplasm] + Phosphoenolpyruvate [cytosol] → D-Fructose 6-phosphate [cytosol] + Pyruvate [cytosol]. Fructose transport via PEP:Pyr PTS (f6p generating) (periplasm), encoded by manX [ECD_01787] and manY [ECD_01788] and manZ [ECD_01789] and ptsH [ECD_02315] and ptsI [ECD_02316]. MetaNetX MNXR99662.
- Enterochelin [cytosol] + H+ [periplasm] → Enterochelin [periplasm] + H+ [cytosol]. Enterochelin transport (secretion), encoded by ybdA [ECD_00558]. Rhea 29435, 29438; MetaNetX MNXR99550.
- D-Fructose [periplasm] + Phosphoenolpyruvate [cytosol] → D-Fructose 1-phosphate [cytosol] + Pyruvate [cytosol]. D-fructose transport via PEP:Pyr PTS (periplasm), encoded by fruA [ECD_02096] and fruB [ECD_02098] and ptsH [ECD_02315] and ptsI [ECD_02316]. MetaNetX MNXR99661.
- Fumarate [periplasm] + 2 H+ [periplasm] → Fumarate [cytosol] + 2 H+ [cytosol]. Fumarate transport via proton symport (2 H) (periplasm), encoded by dctA [ECD_03376]. Rhea 29332, 29334; MetaNetX MNXR99711.
- Fumarate [periplasm] + 3 H+ [periplasm] → Fumarate [cytosol] + 3 H+ [cytosol]. Fumarate transport via proton symport (3 H) (periplasm), encoded by dcuA [ECD_04008] or dcuB [ECD_03994] or dcuC [ECD_00591]. MetaNetX MNXR99712.
- ATP [cytosol] + Sn-Glycero-3-phosphoethanolamine [periplasm] + H2O [cytosol] → ADP [cytosol] + Sn-Glycero-3-phosphoethanolamine [cytosol] + H+ [cytosol] + Phosphate [cytosol]. Sn-glycerol-3-phosphoethanolamine transport via ABC system (periplasm), encoded by ugpA [ECD_03301] and ugpB [ECD_03302] and ugpC [ECD_03299] and ugpE [ECD_03300]. MetaNetX MNXR99883.
- ATP [cytosol] + Glycerophosphoglycerol [periplasm] + H2O [cytosol] → ADP [cytosol] + Glycerophosphoglycerol [cytosol] + H+ [cytosol] + Phosphate [cytosol]. Sn-glycerol-3-phosphoglycerol transport via ABC system (periplasm), encoded by ugpA [ECD_03301] and ugpB [ECD_03302] and ugpC [ECD_03299] and ugpE [ECD_03300]. MetaNetX MNXR99885.

Subsystem: Transport, Inner Membrane